AADACL4
Organism: Homo sapiens
Identifier: Q5VUY2
Protein name: Arylacetamide deacetylase-like 4

Regulation collected from pathway and interaction resources:
- AR (Androgen receptor) regulates transcription of AADACL4 [HTRIdb; PMID 20610535]
- SMARCA4 (SWI/SNF-related matrix-associated actin-dependent regulator of chromatin subfamily A member 4) regulates transcription of AADACL4 [PAZAR; PMID 19505939]
- TRIM28 (Transcription intermediary factor 1-beta) regulates transcription of AADACL4 [PAZAR; PMID 17542650]

Intercellular roles and location: transmembrane, transmembrane predicted